Ethylenediaminetriacetic acid
KEGG compound C21396
Also called: Ethylenediaminetriacetate; ED3A

## Properties
- Formula: C8H14N2O6
- Exact mass: 234.0852
- Mol weight: 234.21

## Reactions
- EDTA + Reduced FMN + Oxygen <=> Ethylenediaminetriacetic acid + Glyoxylate + FMN + H2O (R11454, EC 1.14.14.33)
- Ethylenediaminetriacetic acid + Reduced FMN + Oxygen <=> Ethylenediamine-N,N'-diacetic acid + Glyoxylate + FMN + H2O (R11455, EC 1.14.14.33)

## Cross-references
- PubChem: 328082939
